menth-8-en-2-ol:NAD+ oxidoreductase
KEGG reaction R06377

[Equation]
(1R,2R,4S)-Iso-dihydrocarveol + NAD+ <=> (1R,4S)-Iso-dihydrocarvone + NADH + H+

[Compounds]
NAD+ (C00003, C21H28N7O14P2)
NADH (C00004, C21H29N7O14P2)
H+ (C00080, H)
(1R,2R,4S)-Iso-dihydrocarveol (C11411, C10H18O)
(1R,4S)-Iso-dihydrocarvone (C11412, C10H16O)

[Substrate-product pairs]
NAD+ / NADH (RC00001)
(1R,2R,4S)-Iso-dihydrocarveol / (1R,4S)-Iso-dihydrocarvone (RC00154)

[Pathways]
Limonene degradation (map00903)

[Enzymes]
dihydrocarveol dehydrogenase (EC 1.1.1.296)
